MNXR158815: Histamine N-Methyltransferase

Reaction: S-adenosyl-L-homocysteine (MNXM1102167) + (6S)-5-methyl-5,6,7,8-tetrahydrofolate (MNXM1363963) + H(+) (MNXM1) = (6S)-5,6,7,8-tetrahydrofolate (MNXM1103936) + S-adenosyl-L-methionine (MNXM1363767)
Mass and charge balanced.
Compounds:
- S-adenosyl-L-homocysteine (MNXM1102167; chebi:57856), C14H20N6O5S, charge 0, SMILES NC1=NC=NC2=C1N=CN2[C@@H]1O[C@H](CSCC[C@H]([NH3+])C(=O)[O-])[C@@H](O)[C@H]1O
- (6S)-5-methyl-5,6,7,8-tetrahydrofolate (MNXM1363963; chebi:18608), C20H23N7O6, charge -2, SMILES CN1C2=C(N=C(N)NC2=O)NC[C@@H]1CNC1=CC=C(C(=O)N[C@@H](CCC(=O)[O-])C(=O)[O-])C=C1
- H(+) (MNXM1; mnx:PROTON), H, charge 1, SMILES [H+]
- (6S)-5,6,7,8-tetrahydrofolate (MNXM1103936; chebi:57453), C19H21N7O6, charge -2, SMILES NC1=NC2=C(N[C@@H](CNC3=CC=C(C(=O)N[C@@H](CCC(=O)[O-])C(=O)[O-])C=C3)CN2)C(=O)N1
- S-adenosyl-L-methionine (MNXM1363767; chebi:59789), C15H23N6O5S, charge 1, SMILES C[S+](CC[C@H]([NH3+])C(=O)[O-])C[C@H]1O[C@@H](N2C=NC3=C2N=CN=C3N)[C@H](O)[C@@H]1O

The same reaction in each source database:
- BiGG HMR_3915 (Histamine N-Methyltransferase): 5-Methyltetrahydrofolate + S-Adenosyl-L-homocysteine = S-Adenosyl-L-methionine + 5,6,7,8-Tetrahydrofolate
